Organism: Homo sapiens
Source: CancerGeneCensus, tumour types somatic

Members (38):
1. ABI1, ABL2, ARHGEF12, ARNT, CBFA2T3, CBFB, CBLB, CDX2, CHIC2, CLP1, DEK, DNMT3A, ELF4, FNBP1, GMPS, HOXA13, HOXC11, HOXC13, HOXD11, KAT6A, KDM5A, KNL1, LASP1, MLF1, MNX1, MYH11, NSD1, NSD3, NUP98, PRRX1, PSIP1, RPN1, RUNX1T1, SEPTIN5, SEPTIN6, SMC1A, TET1, TRIP11

Category: AML